Pathway: L-proline biosynthesis
Organism: Mycobacterium tuberculosis (strain ATCC 25177 / H37Ra)

Class: Amino-acid biosynthesis

Sub-pathway: L-glutamate 5-semialdehyde from L-glutamate
Step 1 of 2: Glutamate 5-kinase, gene proB (MRA_2465), UniProt A5U5D5, EC 2.7.2.11
  L-glutamate + ATP = L-glutamyl 5-phosphate + ADP [RHEA:14877]
  Location: Cytoplasm
  Function: Catalyzes the transfer of a phosphate group to glutamate to form L-glutamate 5-phosphate.
  Evidence for the pathway: by sequence model
Step 2 of 2: Gamma-glutamyl phosphate reductase, gene proA (MRA_2453), UniProt A5U5C2, EC 1.2.1.41
  L-glutamate 5-semialdehyde + phosphate + NADP(+) = L-glutamyl 5-phosphate + NADPH + H(+) [RHEA:19541]
  Location: Cytoplasm
  Evidence for the pathway: by sequence model
